Resistance of ERBB2 KD mutants to osimertinib

Organism: Homo sapiens
Source: Reactome R-HSA-9665247

Part of: Drug resistance in ERBB2 KD mutants

This pathway describes resistance of ERBB2 KD mutants to tyrosine kinase inhibitor osimertinib (Hanker et al. 2017).
Evidence (PubMed): 28274957

Steps:

Step 1: ERBB2 KD mutants do not bind osimertinib
The following ERBB2 KD mutants are resistant to osmertinib:
ERBB2 T798I (Hanker et al. 2017);
ERBB2 T798M (Hanker et al. 2017);
ERBB2 L869R (Hanker et al. 2017);
Failed reaction: it does not take place, and no products form. Normal inputs: ERBB2 KD mutants (osimertinib resistant):ERBIN:HSP90:CDC37 [plasma membrane] + Osimertinib [cytosol]
Where:
  ERBB2 KD mutants (osimertinib resistant):ERBIN:HSP90:CDC37 = complex of HSP90, CDC37 homodimer, ERBIN, ERBB2 KD mutants (osimertinib resistant)
  HSP90 = complex of 2 HSP90AA1(2-732)
  CDC37 homodimer = complex of 2 CDC37
  ERBB2 KD mutants (osimertinib resistant) = any of ERBB2 T798I, ERBB2 T798M, ERBB2 L869R
  Osimertinib = osimertinib [Guide to Pharmacology:7719]
Evidence (PubMed): 28274957

Participating genes (4): CDC37, ERBB2, ERBIN, HSP90AA1